aquaglyceroporin related protein, other eukaryote
KEGG ortholog K03441
Symbol: GLP-F

Functional classification:
KEGG Orthology (KO) > Brite Hierarchies > Protein families: signaling and cellular processes > Transporters
Transporters > Other transporters > Aquaporins and small neutral solute transporters > Aquaglyceroporins or glycerol-uptake facilitators

Genes in model organisms:
Saccharomyces cerevisiae (budding yeast): AQY3, FPS1
Schizosaccharomyces pombe (fission yeast): SPOM_SPAC977.17

Cross-references:
GO: 0015250
TC: 1.A.8
